Reaction: NADP+ + 5alpha-Androstane-3alpha-ol-17-one <-> H+ + NADPH + 5alpha-Androstane-3,17-dione (SABIO-RK)

Arabidopsis thaliana: With NAD(+) or NADP(+) as acceptor (EC 1.1.1), AKR4C8 (O80944). Source: Characterization of two novel aldo-keto reductases from Arabidopsis: expression patterns, broad substrate specificity, and an open active-site structure suggest a role in toxicant metabolism following stress (PMID 19616008).
  H+ + 5alpha-Androstane-3,17-dione + NADPH => 5alpha-Androstane-3alpha-ol-17-one + NADP+; rate law Michaelis-Menten; recombinant; pH 7, 25 °C; kcat/Km(5alpha-Androstane-3,17-dione) 7450 M^-1 s^-1, kcat 0.4167 ± 0.01667 s^-1, Km(5alpha-Androstane-3,17-dione) 5.3e-05 ± 7e-06 M, concentration(NADPH) 0.00015 M
Arabidopsis thaliana: With NAD(+) or NADP(+) as acceptor (EC 1.1.1), AKR4C9 (Q0PGJ6). Source: Characterization of two novel aldo-keto reductases from Arabidopsis: expression patterns, broad substrate specificity, and an open active-site structure suggest a role in toxicant metabolism following stress (PMID 19616008).
  NADPH + H+ + 5alpha-Androstane-3,17-dione => NADP+ + 5alpha-Androstane-3alpha-ol-17-one; rate law Michaelis-Menten; recombinant; pH 7, 25 °C; kcat 0.007667 ± 0.0005 s^-1, kcat/Km(5alpha-Androstane-3,17-dione) 149.5 M^-1 s^-1, Km(5alpha-Androstane-3,17-dione) 5.1e-05 ± 9e-06 M, concentration(NADPH) 0.00015 M
Bos taurus: 3alpha-hydroxysteroid dehydrogenase (B-specific) (EC 1.1.1.50). Source: A novel dihydrodiol dehydrogenase in bovine liver cytosol: purification and characterization of multiple forms of dihydrodiol dehydrogenase (PMID 1491006).
  NADP+ + 5alpha-Androstane-3alpha-ol-17-one => 5alpha-Androstane-3,17-dione + NADPH + H+; tissue liver; pH 9.5, 25 °C; Km(5alpha-Androstane-3alpha-ol-17-one) 4.8e-06 M, concentration(NADP+) 0.0005 M
Gallus gallus: carbonyl reductase (NADPH) (EC 1.1.1.184).
  H+ + 5alpha-Androstane-3,17-dione + NADPH => NADP+ + 5alpha-Androstane-3alpha-ol-17-one; rate law Michaelis-Menten; pH 6.3, 25 °C; concentration(NADPH) 8e-05 M, Vmax/Km(5alpha-Androstane-3,17-dione) 0.08267 katal M^-1 g^-1, Vmax 4.133e-05 katal g^-1, Km(5alpha-Androstane-3,17-dione) 0.0005 M
  5alpha-Androstane-3,17-dione + H+ + NADPH => 5alpha-Androstane-3alpha-ol-17-one + NADP+; rate law Michaelis-Menten; pH 7.2, 25 °C; Vmax 2.033e-05 katal g^-1, concentration(NADPH) 8e-05 M, Km(5alpha-Androstane-3,17-dione) 0.00026 M, Vmax/Km(5alpha-Androstane-3,17-dione) 0.07817 katal M^-1 g^-1
  NADPH + 5alpha-Androstane-3,17-dione + H+ => NADP+ + 5alpha-Androstane-3alpha-ol-17-one; rate law Michaelis-Menten; pH 7.2, 25 °C; Vmax/Km(5alpha-Androstane-3,17-dione) 0.106 katal M^-1 g^-1, concentration(NADPH) 8e-05 M, Vmax 2.967e-05 katal g^-1, Km(5alpha-Androstane-3,17-dione) 0.00028 M
Gallus gallus: carbonyl reductase (NADPH) (EC 1.1.1.184). Source: Isolation of proteins with carbonyl reductase activity and prostaglandin-9-ketoreductase activity from chicken kidney (PMID 6761337).
  5alpha-Androstane-3,17-dione + H+ + NADPH => 5alpha-Androstane-3alpha-ol-17-one + NADP+; tissue kidney; rate law Michaelis-Menten; pH 6.3, 25 °C; Vmax/Km(5alpha-Androstane-3,17-dione) 0.092 katal M^-1 g^-1, Km(5alpha-Androstane-3,17-dione) 0.0005 M, concentration(NADPH) 8e-05 M, Vmax 4.6e-05 katal g^-1
Gallus gallus: alcohol dehydrogenase (NADP+) (EC 1.1.1.2). Source: Isolation and characterization of multiforms of aldehyde reductase in chicken kidney (PMID 6343086).
  NADPH + 5alpha-Androstane-3,17-dione + H+ => NADP+ + 5alpha-Androstane-3alpha-ol-17-one; tissue kidney; rate law Michaelis-Menten; pH 6, 25 °C; Vmax 1.067e-05 mol s^-1 g^-1, concentration(NADPH) 8e-05 M, Km(5alpha-Androstane-3,17-dione) 9.9e-05 M, concentration(5alpha-Androstane-3,17-dione) 0 to 0.0001 M
Gallus gallus: aldehyde reductase (EC 1.1.1.21). Source: Isolation and characterization of multiforms of aldehyde reductase in chicken kidney (PMID 6343086).
  5alpha-Androstane-3,17-dione + NADPH + H+ => 5alpha-Androstane-3alpha-ol-17-one + NADP+; tissue kidney; rate law Michaelis-Menten; pH 6, 25 °C; concentration(5alpha-Androstane-3,17-dione) 0 to 0.0001 M, Vmax 2.833e-05 mol s^-1 g^-1, concentration(NADPH) 8e-05 M, Km(5alpha-Androstane-3,17-dione) 0.0005 M
  H+ + NADPH + 5alpha-Androstane-3,17-dione => NADP+ + 5alpha-Androstane-3alpha-ol-17-one; tissue kidney; rate law Michaelis-Menten; pH 6, 25 °C; concentration(5alpha-Androstane-3,17-dione) 0 to 0.0001 M, Vmax 2.833e-05 mol s^-1 g^-1, Km(5alpha-Androstane-3,17-dione) 0.0005 M, concentration(NADPH) 8e-05 M
Homo sapiens: With NAD(+) or NADP(+) as acceptor (EC 1.1.1).
  5alpha-Androstane-3alpha-ol-17-one + NADP+ => 5alpha-Androstane-3,17-dione + H+ + NADPH; rate law Michaelis-Menten; recombinant; pH 7, 25 °C; concentration(NADP+) 0.002 M, Vmax 2.65e-08 ± 1.167e-09 mol s^-1 g^-1, Km(5alpha-Androstane-3alpha-ol-17-one) 4.17e-05 ± 3.7e-06 M, kcat/Km(5alpha-Androstane-3alpha-ol-17-one) 23.33 M^-1 s^-1, concentration(5alpha-Androstane-3alpha-ol-17-one) 3.75e-06 to 7.5e-05 M, kcat 0.001 s^-1
Homo sapiens: retinol dehydrogenase (EC 1.1.1.105), RDH16 (O75452). Source: cDNA cloning and characterization of a new human microsomal NAD+-dependent dehydrogenase that oxidizes all-trans-retinol and 3alpha-hydroxysteroids (PMID 9677409).
  5alpha-Androstane-3alpha-ol-17-one + NADP+ => H+ + 5alpha-Androstane-3,17-dione + NADPH; tissue liver; rate law Michaelis-Menten; recombinant; pH 7.3, 37 °C; concentration(5alpha-Androstane-3alpha-ol-17-one) 1e-06 M, concentration(NADP+) 0 to 0.008 M, Km(NADP+) 0.00019 ± 1.7e-05 M
Homo sapiens: carbonyl reductase (NADPH) (EC 1.1.1.184), CBR1 (P16152). Source: Properties and tissue distribution of mouse monomeric carbonyl reductase (PMID 9743262).
  5alpha-Androstane-3,17-dione + NADPH + H+ => NADP+ + 5alpha-Androstane-3alpha-ol-17-one; tissue liver; rate law Michaelis-Menten; recombinant; pH 7, 25 °C; Vmax 1.317e-05 mol s^-1 g^-1, concentration(NADPH) 7.5e-05 M, Km(5alpha-Androstane-3,17-dione) 0.00019 M
Homo sapiens: 3alpha-hydroxysteroid dehydrogenase (A-specific) (EC 1.1.1.213).
  NADP+ + 5alpha-Androstane-3alpha-ol-17-one => NADPH + 5alpha-Androstane-3,17-dione + H+; rate law Michaelis-Menten; recombinant; pH 7, 37 °C; concentration(NADP+) 0.0023 M, kcat 0.0003667 ± 0.0001167 s^-1, Vmax 8.5e-09 ± 2.5e-09 mol s^-1 g^-1, Km(5alpha-Androstane-3alpha-ol-17-one) 4.84e-05 ± 1.41e-05 M, kcat/Km(5alpha-Androstane-3alpha-ol-17-one) 7.833 M^-1 s^-1, concentration(5alpha-Androstane-3alpha-ol-17-one) 3.75e-06 to 7.5e-05 M
  NADPH + 5alpha-Androstane-3,17-dione + H+ => NADP+ + 5alpha-Androstane-3alpha-ol-17-one; rate law Michaelis-Menten; recombinant; pH 7, 25 °C; concentration(NADPH) 0.0002 M, kcat 0.02317 s^-1, concentration(5alpha-Androstane-3,17-dione) 2.5e-06 to 5e-05 M, kcat/Km(5alpha-Androstane-3,17-dione) 3700 M^-1 s^-1, Km(5alpha-Androstane-3,17-dione) 6.26e-06 ± 1.59e-06 M, Vmax 6.3e-07 ± 2.5e-08 mol s^-1 g^-1
Homo sapiens: 3alpha-hydroxysteroid dehydrogenase (A-specific) (EC 1.1.1.213), AKR1C4 (P17516). Source: Structure-function of human 3 alpha-hydroxysteroid dehydrogenases: genes and proteins (PMID 15026176).
  5alpha-Androstane-3alpha-ol-17-one + NADP+ => NADPH + H+ + 5alpha-Androstane-3,17-dione; tissue Hep-G2 cell; rate law Michaelis-Menten; recombinant; pH 7.4, 25 °C; Km(5alpha-Androstane-3alpha-ol-17-one) 3.5e-06 M, concentration(NADP+) 0.0023 M, kcat 0.01833 s^-1, kcat/Km(5alpha-Androstane-3alpha-ol-17-one) 5167 M^-1 s^-1
Homo sapiens: 3alpha-hydroxysteroid dehydrogenase (A-specific) (EC 1.1.1.213), AKR1C3 (P42330). Source: Expression and characterization of recombinant type 2 3 alpha-hydroxysteroid dehydrogenase (HSD) from human prostate: demonstration of bifunctional 3 alpha/17 beta-HSD activity and cellular distribution (PMID 9415401).
  NADPH + 5alpha-Androstane-3,17-dione + H+ => 5alpha-Androstane-3alpha-ol-17-one + NADP+; tissue prostate; rate law Michaelis-Menten; recombinant; pH 7, 25 °C; concentration(5alpha-Androstane-3,17-dione) 1.85e-06 to 5.625e-05 M, Km(5alpha-Androstane-3,17-dione) 4.22e-06 ± 6.6e-07 M, kcat 0.008 ± 0.0003333 s^-1, concentration(NADPH) 0.0002 M, kcat/Km(5alpha-Androstane-3,17-dione) 1900 M^-1 s^-1, Vmax 1.85e-07 ± 6.833e-09 mol s^-1 g^-1
Homo sapiens: 3alpha-hydroxysteroid dehydrogenase (A-specific) (EC 1.1.1.213), AKR1C2 (P52895). Source: Human 3alpha-hydroxysteroid dehydrogenase isoforms (AKR1C1-AKR1C4) of the aldo-keto reductase superfamily: functional plasticity and tissue distribution reveals roles in the inactivation and formation of male and female sex hormones (PMID 10998348).
  NADP+ + 5alpha-Androstane-3alpha-ol-17-one => H+ + 5alpha-Androstane-3,17-dione + NADPH; rate law Michaelis-Menten; recombinant; pH 7, 25 °C; concentration(5alpha-Androstane-3alpha-ol-17-one) 3.75e-06 to 7.5e-05 M, Vmax 1.883e-07 ± 1e-08 mol s^-1 g^-1, kcat 0.007 s^-1, concentration(NADP+) 0.002 M, kcat/Km(5alpha-Androstane-3alpha-ol-17-one) 716.7 M^-1 s^-1, Km(5alpha-Androstane-3alpha-ol-17-one) 9.73e-06 ± 1.88e-06 M
Homo sapiens: 3alpha-hydroxysteroid dehydrogenase (A-specific) (EC 1.1.1.213), AKR1C2 (P52895). Source: Structure-function of human 3 alpha-hydroxysteroid dehydrogenases: genes and proteins (PMID 15026176).
  NADP+ + 5alpha-Androstane-3alpha-ol-17-one => 5alpha-Androstane-3,17-dione + NADPH + H+; tissue Hep-G2 cell; rate law Michaelis-Menten; recombinant; pH 7.4, 25 °C; kcat/Km(5alpha-Androstane-3alpha-ol-17-one) 1833 M^-1 s^-1, concentration(NADP+) 0.0023 M, Km(5alpha-Androstane-3alpha-ol-17-one) 3.5e-06 M, kcat 0.006667 s^-1
Homo sapiens: 3alpha-hydroxysteroid dehydrogenase (A-specific) (EC 1.1.1.213), AKR1C2 (P52895). Source: Structural and functional comparison of two human liver dihydrodiol dehydrogenases associated with 3 alpha-hydroxysteroid dehydrogenase activity (PMID 1554355).
  5alpha-Androstane-3alpha-ol-17-one + NADP+ => H+ + NADPH + 5alpha-Androstane-3,17-dione; tissue liver; rate law Michaelis-Menten; pH 7.4, 25 °C; concentration(NADP+) 0.00025 M, kcat 0.01183 s^-1, Km(5alpha-Androstane-3alpha-ol-17-one) 7.8e-06 M
  NADP+ + 5alpha-Androstane-3alpha-ol-17-one => H+ + 5alpha-Androstane-3,17-dione + NADPH; tissue liver; rate law Michaelis-Menten; pH 7.4, 25 °C; kcat 0.003667 s^-1, concentration(NADPH) 0.0001 M, concentration(5alpha-Androstane-3,17-dione) 5e-06 M
  NADP+ + 5alpha-Androstane-3alpha-ol-17-one => NADPH + H+ + 5alpha-Androstane-3,17-dione; tissue liver; inhibited by Indomethacin; rate law Competitive inhibition; pH 7.4, 25 °C; concentration(5alpha-Androstane-3alpha-ol-17-one) 0.0002 to 0.001 M, Ki(Indomethacin) 3.2e-05 M
  NADP+ + 5alpha-Androstane-3alpha-ol-17-one => H+ + 5alpha-Androstane-3,17-dione + NADPH; tissue liver; inhibited by Dexamethasone; rate law Competitive inhibition; pH 7.4, 25 °C; concentration(5alpha-Androstane-3alpha-ol-17-one) 0.0002 to 0.001 M, Ki(Dexamethasone) 0.00107 M
  5alpha-Androstane-3alpha-ol-17-one + NADP+ => NADPH + 5alpha-Androstane-3,17-dione + H+; tissue liver; inhibited by 3alpha-Hydroxy-5beta-cholanate; rate law Competitive inhibition; pH 7.4, 25 °C; Ki(3alpha-Hydroxy-5beta-cholanate) 3e-08 M, concentration(5alpha-Androstane-3alpha-ol-17-one) 0.0002 to 0.001 M
  5alpha-Androstane-3alpha-ol-17-one + NADP+ => H+ + NADPH + 5alpha-Androstane-3,17-dione; tissue liver; inhibited by 3-Oxo-5beta-cholanate; rate law Competitive inhibition; pH 7.4, 25 °C; Ki(3-Oxo-5beta-cholanate) 5e-08 M, concentration(5alpha-Androstane-3alpha-ol-17-one) 0.0002 to 0.001 M
  NADP+ + 5alpha-Androstane-3alpha-ol-17-one => 5alpha-Androstane-3,17-dione + NADPH + H+; tissue liver; inhibited by Chenodeoxycholate; rate law Competitive inhibition; pH 7.4, 25 °C; concentration(5alpha-Androstane-3alpha-ol-17-one) 0.0002 to 0.001 M, Ki(Chenodeoxycholate) 1.1e-07 M
  5alpha-Androstane-3alpha-ol-17-one + NADP+ => NADPH + H+ + 5alpha-Androstane-3,17-dione; tissue liver; inhibited by 3alpha,12alpha-Dihydroxy-5beta-cholanate; rate law Competitive inhibition; pH 7.4, 25 °C; Ki(3alpha,12alpha-Dihydroxy-5beta-cholanate) 2.6e-06 M, concentration(5alpha-Androstane-3alpha-ol-17-one) 0.0002 to 0.001 M
Homo sapiens: 3alpha-hydroxysteroid dehydrogenase (B-specific) (EC 1.1.1.50).
  5alpha-Androstane-3,17-dione + H+ + NADPH => 5alpha-Androstane-3alpha-ol-17-one + NADP+; rate law Michaelis-Menten; recombinant; pH 7, 25 °C; kcat/Km(5alpha-Androstane-3,17-dione) 2.072e+04 M^-1 s^-1, concentration(5alpha-Androstane-3,17-dione) 2.5e-06 to 5e-05 M, Km(5alpha-Androstane-3,17-dione) 1.44e-06 ± 1e-07 M, kcat 0.02983 s^-1, Vmax 8.067e-07 ± 1e-08 mol s^-1 g^-1, concentration(NADPH) 0.0002 M
Homo sapiens: 3alpha-hydroxysteroid dehydrogenase (B-specific) (EC 1.1.1.50), AKR1C4 (P17516). Source: Human 3alpha-hydroxysteroid dehydrogenase isoforms (AKR1C1-AKR1C4) of the aldo-keto reductase superfamily: functional plasticity and tissue distribution reveals roles in the inactivation and formation of male and female sex hormones (PMID 10998348).
  5alpha-Androstane-3alpha-ol-17-one + NADP+ => 5alpha-Androstane-3,17-dione + H+ + NADPH; rate law Michaelis-Menten; recombinant; pH 7, 25 °C; concentration(NADP+) 0.002 M, Km(5alpha-Androstane-3alpha-ol-17-one) 5.04e-06 ± 1.22e-06 M, kcat 0.02317 s^-1, Vmax 6.283e-07 ± 3e-08 mol s^-1 g^-1, kcat/Km(5alpha-Androstane-3alpha-ol-17-one) 4600 M^-1 s^-1, concentration(5alpha-Androstane-3alpha-ol-17-one) 3.75e-06 to 7.5e-05 M
Homo sapiens: 3alpha-hydroxysteroid dehydrogenase (B-specific) (EC 1.1.1.50), AKR1C4 (P17516). Source: Structural and functional comparison of two human liver dihydrodiol dehydrogenases associated with 3 alpha-hydroxysteroid dehydrogenase activity (PMID 1554355).
  NADP+ + 5alpha-Androstane-3alpha-ol-17-one => H+ + 5alpha-Androstane-3,17-dione + NADPH; tissue liver; rate law Michaelis-Menten; pH 7.4, 25 °C; concentration(NADP+) 0.00025 M, kcat 0.09 s^-1, Km(5alpha-Androstane-3alpha-ol-17-one) 1e-06 M
  NADP+ + 5alpha-Androstane-3alpha-ol-17-one => NADPH + 5alpha-Androstane-3,17-dione + H+; tissue liver; rate law Michaelis-Menten; pH 7.4, 25 °C; kcat 0.05667 s^-1, concentration(5alpha-Androstane-3,17-dione) 5e-06 M, concentration(NADPH) 0.0001 M
  NADP+ + 5alpha-Androstane-3alpha-ol-17-one => NADPH + 5alpha-Androstane-3,17-dione + H+; tissue liver; inhibited by Indomethacin; rate law Noncompetitive inhibition; pH 7.4, 25 °C; concentration(Indomethacin) 0.0001 M, Ki(Indomethacin) 3.6e-05 M, concentration(NADP+) 0.00025 M, Ki(Indomethacin) 0.000315 M, concentration(5alpha-Androstane-3alpha-ol-17-one) 0.0002 to 0.001 M
  NADP+ + 5alpha-Androstane-3alpha-ol-17-one => NADPH + H+ + 5alpha-Androstane-3,17-dione; tissue liver; inhibited by Dexamethasone; rate law Noncompetitive inhibition; pH 7.4, 25 °C; Ki(Dexamethasone) 5.9e-06 M, Ki(Dexamethasone) 1.6e-06 M, concentration(NADP+) 0.00025 M, concentration(5alpha-Androstane-3alpha-ol-17-one) 0.0002 to 0.001 M
Homo sapiens: trans-1,2-dihydrobenzene-1,2-diol dehydrogenase (EC 1.3.1.20). Source: Expression and Characterization of Four Recombinant Human Dihydrodiol Dehydrogenase Isoforms: Oxidation of trans-7,8-Dihydroxy-7,8-dihydrobenzo[alpha]pyrene to the Activated o-Quinone Metabolite Benzo[alpha]pyrene-7,8-dione (PMID 9578563).
  5alpha-Androstane-3alpha-ol-17-one + NADP+ => 5alpha-Androstane-3,17-dione + NADPH; tissue Hep-G2 cell; recombinant; pH 7.4, 25 °C; concentration(NADP+) 0.0023 M, Km(5alpha-Androstane-3alpha-ol-17-one) 3.5e-06 M, kcat 0.01833 s^-1, kcat/Km(5alpha-Androstane-3alpha-ol-17-one) 5167 M^-1 s^-1
Homo sapiens: trans-1,2-dihydrobenzene-1,2-diol dehydrogenase (EC 1.3.1.20), AKR1C2 (P52895). Source: Expression and Characterization of Four Recombinant Human Dihydrodiol Dehydrogenase Isoforms: Oxidation of trans-7,8-Dihydroxy-7,8-dihydrobenzo[alpha]pyrene to the Activated o-Quinone Metabolite Benzo[alpha]pyrene-7,8-dione (PMID 9578563).
  NADP+ + 5alpha-Androstane-3alpha-ol-17-one => NADPH + 5alpha-Androstane-3,17-dione; tissue Hep-G2 cell; recombinant; pH 7.4, 25 °C; Km(5alpha-Androstane-3alpha-ol-17-one) 3.5e-06 M, kcat 0.006667 s^-1, concentration(NADP+) 0.0023 M, kcat/Km(5alpha-Androstane-3alpha-ol-17-one) 1833 M^-1 s^-1
Homo sapiens: trans-1,2-dihydrobenzene-1,2-diol dehydrogenase (EC 1.3.1.20), AKR1C2 (P52895). Source: Sequence of the cDNA of a human dihydrodiol dehydrogenase isoform (AKR1C2) and tissue distribution of its mRNA (PMID 9716498).
  5alpha-Androstane-3alpha-ol-17-one + NADP+ => H+ + 5alpha-Androstane-3,17-dione + NADPH; tissue liver; rate law Michaelis-Menten; recombinant; pH 7.4, 25 °C; Km(5alpha-Androstane-3alpha-ol-17-one) 2.2e-06 M, kcat 0.006667 s^-1, concentration(NADP+) 0.00025 M
  NADP+ + 5alpha-Androstane-3alpha-ol-17-one => 5alpha-Androstane-3,17-dione + NADPH + H+; tissue liver; rate law Michaelis-Menten; pH 7.4, 25 °C; kcat 0.006667 s^-1, Km(5alpha-Androstane-3alpha-ol-17-one) 2e-06 M, concentration(NADP+) 0.00025 M
Mesocricetus auratus: 3alpha-hydroxysteroid dehydrogenase (A-specific) (EC 1.1.1.213). Source: Demonstration of 3 alpha(17 beta)-hydroxysteroid dehydrogenase distinct from 3 alpha-hydroxysteroid dehydrogenase in hamster liver (PMID 2317205).
  NADP+ + 5alpha-Androstane-3alpha-ol-17-one => NADPH + 5alpha-Androstane-3,17-dione + H+; tissue liver; rate law Michaelis-Menten; pH 7.5, 25 °C; concentration(5alpha-Androstane-3alpha-ol-17-one) 9.4e-06 to 9.4e-05 M, kcat 2.717 s^-1, kcat/Km(5alpha-Androstane-3alpha-ol-17-one) 5.833e+04 M^-1 s^-1, Km(5alpha-Androstane-3alpha-ol-17-one) 4.7e-05 M, concentration(NADP+) 0.0005 M
  5alpha-Androstane-3,17-dione + H+ + NADPH => 5alpha-Androstane-3alpha-ol-17-one + NADP+; tissue liver; rate law Michaelis-Menten; pH 7.5, 25 °C; concentration(NADPH) 0.0001 M, kcat/Km(5alpha-Androstane-3,17-dione) 1.833e+05 M^-1 s^-1, concentration(5alpha-Androstane-3,17-dione) 6e-07 to 6e-06 M, Km(5alpha-Androstane-3,17-dione) 3e-06 M, kcat 0.5667 s^-1
Mus musculus: carbonyl reductase (NADPH) (EC 1.1.1.184), Cbr2 (P08074). Source: Enzymatic characteristics and subcellular distribution of a short-chain dehydrogenase/reductase family protein, P26h, in hamster testis and epididymis (PMID 11141073).
  NADP+ + 5alpha-Androstane-3alpha-ol-17-one => NADPH + H+ + 5alpha-Androstane-3,17-dione; tissue lung; concentration(NADP+) 0.00025 M, Vmax 1.667e-07 katal g^-1, concentration(5alpha-Androstane-3alpha-ol-17-one) 5e-05 M
Mus musculus: 3(or 17)alpha-hydroxysteroid dehydrogenase (EC 1.1.1.209), Akr1c21 (Q91WR5). Source: Characterization of two isoforms of mouse 3(17)alpha-hydroxysteroid dehydrogenases of the aldo-keto reductase family (PMID 15577209).
  5alpha-Androstane-3,17-dione + NADPH + H+ => NADP+ + 5alpha-Androstane-3alpha-ol-17-one; tissue kidney; rate law Michaelis-Menten; recombinant; pH 7, 25 °C; kcat/Km(5alpha-Androstane-3,17-dione) 1.667e+05 M^-1 s^-1, concentration(NADPH) 0.0001 M, kcat 0.105 s^-1, Km(5alpha-Androstane-3,17-dione) 6e-07 M
  5alpha-Androstane-3,17-dione + NADPH + H+ => NADP+ + 5alpha-Androstane-3alpha-ol-17-one; tissue kidney; rate law Michaelis-Menten; recombinant; pH 7, 25 °C; kcat/Km(5alpha-Androstane-3,17-dione) 1.333e+05 M^-1 s^-1, Km(5alpha-Androstane-3,17-dione) 1e-06 M, kcat 0.1333 s^-1, concentration(NADPH) 0.0001 M
Mus musculus: 3alpha-hydroxysteroid dehydrogenase (B-specific) (EC 1.1.1.50). Source: Purification and characterization of NADP+-dependent 3 alpha-hydroxysteroid dehydrogenase from mouse liver cytosol (PMID 3170514).
  5alpha-Androstane-3alpha-ol-17-one + NADP+ => 5alpha-Androstane-3,17-dione + NADPH + H+; tissue liver; rate law Michaelis-Menten; pH 9.5, 25 °C; concentration(5alpha-Androstane-3alpha-ol-17-one) 0 to 7.5e-05 M, Vmax 0.0001318 mol s^-1 g^-1, concentration(NADP+) 0.00025 M, Vmax/Km(5alpha-Androstane-3alpha-ol-17-one) 13.87 katal M^-1 g^-1, Km(5alpha-Androstane-3alpha-ol-17-one) 9.5e-06 M
  NADP+ + 5alpha-Androstane-3alpha-ol-17-one => NADPH + 5alpha-Androstane-3,17-dione + H+; tissue liver; rate law Michaelis-Menten; pH 9.5, 25 °C; Km(NADP+) 1.2e-05 M, concentration(5alpha-Androstane-3alpha-ol-17-one) 7.5e-05 M, concentration(NADP+) 0 to 0.00025 M
  H+ + 5alpha-Androstane-3,17-dione + NADPH => NADP+ + 5alpha-Androstane-3alpha-ol-17-one; tissue liver; rate law Michaelis-Menten; pH 7, 25 °C; Km(5alpha-Androstane-3,17-dione) 4.9e-07 M, Vmax 1.783e-05 mol s^-1 g^-1, concentration(NADPH) 7.5e-05 M, Vmax/Km(5alpha-Androstane-3,17-dione) 36.33 katal M^-1 g^-1
  NADPH + 5alpha-Androstane-3,17-dione + H+ => NADP+ + 5alpha-Androstane-3alpha-ol-17-one; tissue liver; rate law Michaelis-Menten; pH 7, 25 °C; Km(5alpha-Androstane-3,17-dione) 9.7e-07 M, concentration(NADPH) 0 to 7.5e-05 M, concentration(5alpha-Androstane-3,17-dione) 4e-06 M
  5alpha-Androstane-3alpha-ol-17-one + NADP+ => H+ + 5alpha-Androstane-3,17-dione + NADPH; tissue liver; inhibited by Hexestrol; rate law Competitive inhibition; pH 7, 25 °C; concentration(5alpha-Androstane-3alpha-ol-17-one) 7e-06 to 5e-05 M, concentration(NADP+) 0.00025 M, concentration(Hexestrol) 0 to 2e-07 M, Ki(Hexestrol) 9e-08 M
  NADP+ + 5alpha-Androstane-3alpha-ol-17-one => H+ + NADPH + 5alpha-Androstane-3,17-dione; tissue liver; inhibited by Indomethacin; rate law Competitive inhibition; pH 7, 25 °C; concentration(5alpha-Androstane-3alpha-ol-17-one) 7e-06 to 5e-05 M, concentration(Indomethacin) 0 to 2.5e-06 M, concentration(NADP+) 0.00025 M, Ki(Indomethacin) 4e-07 M
  NADP+ + 5alpha-Androstane-3alpha-ol-17-one => H+ + NADPH + 5alpha-Androstane-3,17-dione; tissue liver; inhibited by (13E)-(15S)-15-Hydroxy-9-oxoprosta-10,13-dienoate; rate law Competitive inhibition; pH 7, 25 °C; concentration((13E)-(15S)-15-Hydroxy-9-oxoprosta-10,13-dienoate) 0 to 1.25e-05 M, concentration(5alpha-Androstane-3alpha-ol-17-one) 7e-06 to 5e-05 M, concentration(NADP+) 0.00025 M, Ki((13E)-(15S)-15-Hydroxy-9-oxoprosta-10,13-dienoate) 1.1e-06 M
  NADP+ + 5alpha-Androstane-3alpha-ol-17-one => NADPH + 5alpha-Androstane-3,17-dione + H+; tissue liver; inhibited by Medroxyprogesterone; rate law Competitive inhibition; pH 7, 25 °C; Ki(Medroxyprogesterone) 5e-09 M, concentration(Medroxyprogesterone) 0 to 4e-08 M, concentration(NADP+) 0.00025 M, concentration(5alpha-Androstane-3alpha-ol-17-one) 7e-06 to 5e-05 M
  5alpha-Androstane-3alpha-ol-17-one + NADP+ => 5alpha-Androstane-3,17-dione + NADPH + H+; tissue liver; inhibited by Dexamethasone; rate law Competitive inhibition; pH 7, 25 °C; concentration(5alpha-Androstane-3alpha-ol-17-one) 7e-06 to 5e-05 M, concentration(NADP+) 0.00025 M, Ki(Dexamethasone) 7.8e-08 M, concentration(Dexamethasone) 0 to 5e-07 M
  5alpha-Androstane-3alpha-ol-17-one + NADP+ => H+ + NADPH + 5alpha-Androstane-3,17-dione; tissue liver; inhibited by 11-Deoxycorticosterone; rate law Competitive inhibition; pH 7, 25 °C; Ki(11-Deoxycorticosterone) 1.75e-07 M, concentration(NADP+) 0.00025 M, concentration(5alpha-Androstane-3alpha-ol-17-one) 7e-06 to 5e-05 M, concentration(11-Deoxycorticosterone) 0 to 1.75e-07 M
  NADP+ + 5alpha-Androstane-3alpha-ol-17-one => NADPH + 5alpha-Androstane-3,17-dione + H+; tissue liver; rate law Competitive product inhibition; pH 7, 25 °C; Ki(NADPH) 1e-06 M, concentration(NADPH) 0 to 2e-06 M, concentration(NADP+) 1.25e-05 to 0.00025 M, concentration(5alpha-Androstane-3alpha-ol-17-one) 1e-05 M
  NADP+ + 5alpha-Androstane-3alpha-ol-17-one => NADPH + H+ + 5alpha-Androstane-3,17-dione; tissue liver; rate law Noncompetitive product inhibition; pH 7, 25 °C; Ki(NADPH) 3.1e-06 M, Ki(NADPH) 4.6e-06 M, concentration(5alpha-Androstane-3alpha-ol-17-one) 5e-06 to 5e-05 M, concentration(NADPH) 0 to 2e-06 M, concentration(NADP+) 1.7e-05 M
  NADP+ + 5alpha-Androstane-3alpha-ol-17-one => 5alpha-Androstane-3,17-dione + H+ + NADPH; tissue liver; rate law Noncompetitive product inhibition; pH 7, 25 °C; concentration(5alpha-Androstane-3,17-dione) 0 to 2e-06 M, concentration(5alpha-Androstane-3alpha-ol-17-one) 1e-05 M, Ki(5alpha-Androstane-3,17-dione) 6.3e-06 M, Ki(5alpha-Androstane-3,17-dione) 1.4e-06 M, concentration(NADP+) 1.25e-05 to 0.00025 M
  5alpha-Androstane-3alpha-ol-17-one + NADP+ => NADPH + H+ + 5alpha-Androstane-3,17-dione; tissue liver; rate law Noncompetitive product inhibition; pH 7, 25 °C; Ki(5alpha-Androstane-3,17-dione) 2.5e-06 M, concentration(5alpha-Androstane-3,17-dione) 0 to 2e-06 M, Ki(5alpha-Androstane-3,17-dione) 4.5e-06 M, concentration(5alpha-Androstane-3alpha-ol-17-one) 5e-06 to 5e-05 M, concentration(NADP+) 1.7e-05 M
  5alpha-Androstane-3alpha-ol-17-one + NADP+ => H+ + NADPH + 5alpha-Androstane-3,17-dione; tissue liver; rate law Competitive product inhibition; pH 7, 25 °C; Ki(NADPH) 2.3e-06 M, concentration(NADP+) 1.25e-05 to 0.00025 M, concentration(5alpha-Androstane-3alpha-ol-17-one) 7.5e-05 M, concentration(NADPH) 0 to 1e-05 M
  NADP+ + 5alpha-Androstane-3alpha-ol-17-one => NADPH + H+ + 5alpha-Androstane-3,17-dione; tissue liver; rate law Noncompetitive product inhibition; pH 7, 25 °C; Ki(NADPH) 1.2e-05 M, concentration(NADP+) 0.0005 M, concentration(5alpha-Androstane-3alpha-ol-17-one) 5e-06 to 5e-05 M, Ki(NADPH) 7.1e-05 M, concentration(NADPH) 0 to 1e-05 M
  NADP+ + 5alpha-Androstane-3alpha-ol-17-one => NADPH + H+ + 5alpha-Androstane-3,17-dione; tissue liver; rate law Uncompetitive product inhibition; pH 7, 25 °C; Ki(5alpha-Androstane-3,17-dione) 2.8e-06 M, concentration(5alpha-Androstane-3alpha-ol-17-one) 7.5e-05 M, concentration(5alpha-Androstane-3,17-dione) 0 to 2e-06 M, concentration(NADP+) 1.25e-05 to 0.00025 M
  NADP+ + 5alpha-Androstane-3alpha-ol-17-one => NADPH + H+ + 5alpha-Androstane-3,17-dione; tissue liver; rate law Noncompetitive product inhibition; pH 7, 25 °C; concentration(5alpha-Androstane-3alpha-ol-17-one) 5e-06 to 5e-05 M, Ki(5alpha-Androstane-3,17-dione) 9e-07 M, concentration(NADP+) 0.0005 M, Ki(5alpha-Androstane-3,17-dione) 4.5e-06 M, concentration(5alpha-Androstane-3,17-dione) 0 to 2e-06 M
  5alpha-Androstane-3alpha-ol-17-one + NADP+ => H+ + NADPH + 5alpha-Androstane-3,17-dione; tissue liver; rate law Ordered Bi Bi; pH 7, 25 °C; Vmax 5e-05 mol s^-1 g^-1, Ki(5alpha-Androstane-3alpha-ol-17-one) 5.9e-06 M, Km(5alpha-Androstane-3alpha-ol-17-one) 9.1e-06 M, Km(NADP+) 1.67e-05 M, Ki(NADP+) 8e-06 M
  NADPH + 5alpha-Androstane-3,17-dione + H+ => NADP+ + 5alpha-Androstane-3alpha-ol-17-one; tissue liver; rate law Ordered Bi Bi; pH 7, 25 °C; Ki(NADPH) 4.2e-06 M, Km(5alpha-Androstane-3,17-dione) 4.2e-07 M, Vmax 1.783e-05 mol s^-1 g^-1, Ki(5alpha-Androstane-3,17-dione) 1.5e-06 M, Km(NADPH) 8.5e-07 M
  5alpha-Androstane-3alpha-ol-17-one + NADP+ => H+ + NADPH + 5alpha-Androstane-3,17-dione; tissue liver; inhibited by Prostaglandin E2; IC50(Prostaglandin E2) 2e-05 M
Oryctolagus cuniculus: carbonyl reductase (NADPH) (EC 1.1.1.184).
  NADPH + H+ + 5alpha-Androstane-3,17-dione => NADP+ + 5alpha-Androstane-3alpha-ol-17-one; rate law Michaelis-Menten; pH 5.4, 25 °C; concentration(5alpha-Androstane-3,17-dione) 0 to 0.001 M, Km(5alpha-Androstane-3,17-dione) 3.2e-05 M, concentration(NADPH) 8e-05 M, Vmax 0.0002533 mol s^-1 g^-1
  NADP+ + 5alpha-Androstane-3alpha-ol-17-one => 5alpha-Androstane-3,17-dione + H+ + NADPH; rate law Michaelis-Menten; pH 10, 25 °C; concentration(NADP+) 0.00016 M, concentration(5alpha-Androstane-3alpha-ol-17-one) 0 to 0.001 M, Km(5alpha-Androstane-3alpha-ol-17-one) 0.00038 M, Vmax 8e-05 mol s^-1 g^-1
  NADP+ + 5alpha-Androstane-3alpha-ol-17-one => H+ + NADPH + 5alpha-Androstane-3,17-dione; pH 10, 25 °C; concentration(5alpha-Androstane-3alpha-ol-17-one) 0.001 M, Km(NADP+) 1.1e-05 M, concentration(NADP+) 0 to 0.00016 M
Oryctolagus cuniculus: trans-1,2-dihydrobenzene-1,2-diol dehydrogenase (EC 1.3.1.20). Source: Dihydrodiol dehydrogenase activities of rabbit liver are associated with hydroxysteroid dehydrogenases and aldo-keto reductases (PMID 1576998).
  5alpha-Androstane-3alpha-ol-17-one + NADP+ => H+ + NADPH + 5alpha-Androstane-3,17-dione; tissue liver; pH 9, 37 °C; concentration(NADP+) 0.0005 M, Km(5alpha-Androstane-3alpha-ol-17-one) 3e-05 M, Vmax 2e-06 mol s^-1 g^-1
  NADP+ + 5alpha-Androstane-3alpha-ol-17-one => 5alpha-Androstane-3,17-dione + H+ + NADPH; tissue liver; pH 9, 37 °C; concentration(NADP+) 0.0005 M, Km(5alpha-Androstane-3alpha-ol-17-one) 0.00037 M, Vmax 3.5e-06 mol s^-1 g^-1
  5alpha-Androstane-3alpha-ol-17-one + NADP+ => 5alpha-Androstane-3,17-dione + NADPH + H+; tissue liver; pH 9, 37 °C; Km(5alpha-Androstane-3alpha-ol-17-one) 9e-05 M, Vmax 5e-06 mol s^-1 g^-1, concentration(NADP+) 0.0005 M
  5alpha-Androstane-3alpha-ol-17-one + NADP+ => H+ + NADPH + 5alpha-Androstane-3,17-dione; tissue liver; pH 9, 37 °C; Km(5alpha-Androstane-3alpha-ol-17-one) 1e-05 M, Vmax 7.5e-06 mol s^-1 g^-1, concentration(NADP+) 0.0005 M
  NADP+ + 5alpha-Androstane-3alpha-ol-17-one => NADPH + H+ + 5alpha-Androstane-3,17-dione; tissue liver; pH 9, 37 °C; concentration(NADP+) 0.0005 M, Km(5alpha-Androstane-3alpha-ol-17-one) 4e-05 M, Vmax 3.533e-05 mol s^-1 g^-1
Rattus norvegicus: 3alpha-hydroxysteroid dehydrogenase (A-specific) (EC 1.1.1.213), Akr1c9 (P23457). Source: Identification of 7 alpha,12 alpha-dihydroxy-5 beta-cholestan-3-one 3 alpha-hydroxysteroid dehydrogenase (PMID 3459552).
  NADP+ + 5alpha-Androstane-3alpha-ol-17-one => H+ + NADPH + 5alpha-Androstane-3,17-dione; tissue liver; rate law Michaelis-Menten; recombinant; pH 7.4, 30 °C; kcat/Km(5alpha-Androstane-3alpha-ol-17-one) 1.267e+05 M^-1 s^-1, concentration(NADP+) 0.0001 M, concentration(5alpha-Androstane-3alpha-ol-17-one) 0 to 0.0001 M, Km(5alpha-Androstane-3alpha-ol-17-one) 8.5e-06 M, kcat 1.078 s^-1
  5alpha-Androstane-3,17-dione + H+ + NADPH => NADP+ + 5alpha-Androstane-3alpha-ol-17-one; tissue liver; rate law Michaelis-Menten; recombinant; pH 7.4, 30 °C; kcat/Km(5alpha-Androstane-3,17-dione) 8.7e+05 M^-1 s^-1, concentration(NADPH) 0.0001 M, kcat 0.435 s^-1, concentration(5alpha-Androstane-3,17-dione) 0 to 0.0001 M, Km(5alpha-Androstane-3,17-dione) 5e-07 M
Rattus norvegicus: 3alpha-hydroxysteroid dehydrogenase (B-specific) (EC 1.1.1.50).
  5alpha-Androstane-3,17-dione + H+ + NADPH => NADP+ + 5alpha-Androstane-3alpha-ol-17-one; rate law Competitive inhibition; pH 6, 25 °C; concentration(NADPH) 0.00018 M, concentration(5alpha-Androstane-3,17-dione) 0 to 2e-05 M, Ki(Oxyphenbutazone) 0.0001 M
Rattus norvegicus: 3alpha-hydroxysteroid dehydrogenase (B-specific) (EC 1.1.1.50). Source: Purification and properties of a 3 alpha-hydroxysteroid dehydrogenase of rat liver cytosol and its inhibition by anti-inflammatory drugs (PMID 6435601).
  H+ + 5alpha-Androstane-3,17-dione + NADPH => 5alpha-Androstane-3alpha-ol-17-one + NADP+; tissue liver; pH 6, 25 °C; Km(5alpha-Androstane-3,17-dione) 1.9e-06 ± 4.7e-07 M, concentration(NADPH) 0.00018 M, Vmax 1.9e-05 ± 1.167e-06 mol s^-1 g^-1, Vmax/Km(5alpha-Androstane-3,17-dione) 10 l g^-1 s^-1, concentration(5alpha-Androstane-3,17-dione) 2e-06 to 2e-05 M
  5alpha-Androstane-3alpha-ol-17-one + NADP+ => H+ + 5alpha-Androstane-3,17-dione + NADPH; tissue liver; pH 7, 25 °C; concentration(5alpha-Androstane-3alpha-ol-17-one) 7.5e-06 to 7.5e-05 M, Km(5alpha-Androstane-3alpha-ol-17-one) 6.1e-06 ± 1.2e-06 M, Vmax/Km(5alpha-Androstane-3alpha-ol-17-one) 2.733 l g^-1 s^-1, Vmax 1.667e-05 ± 2.333e-06 mol s^-1 g^-1, concentration(NADP+) 0.0023 M
  5alpha-Androstane-3alpha-ol-17-one + NADP+ => H+ + 5alpha-Androstane-3,17-dione + NADPH; tissue liver; pH 9, 25 °C; Vmax 1.467e-05 ± 8.333e-07 mol s^-1 g^-1, Km(5alpha-Androstane-3alpha-ol-17-one) 1.17e-05 ± 2.3e-06 M, concentration(5alpha-Androstane-3alpha-ol-17-one) 7.5e-06 to 7.5e-05 M, Vmax/Km(5alpha-Androstane-3alpha-ol-17-one) 1.253 l g^-1 s^-1, concentration(NADP+) 0.0023 M
  5alpha-Androstane-3,17-dione + H+ + NADPH => NADP+ + 5alpha-Androstane-3alpha-ol-17-one; tissue liver; inhibited by Indomethacin; rate law Competitive inhibition; pH 6, 25 °C; concentration(NADPH) 0.00018 M, Ki(Indomethacin) 2e-07 M, concentration(5alpha-Androstane-3,17-dione) 0 to 2e-05 M
  H+ + 5alpha-Androstane-3,17-dione + NADPH => NADP+ + 5alpha-Androstane-3alpha-ol-17-one; tissue liver; inhibited by Meclofenamate; rate law Competitive inhibition; pH 6, 25 °C; Ki(Meclofenamate) 2e-07 M, concentration(5alpha-Androstane-3,17-dione) 0 to 2e-05 M, concentration(NADPH) 0.00018 M
  H+ + 5alpha-Androstane-3,17-dione + NADPH => NADP+ + 5alpha-Androstane-3alpha-ol-17-one; tissue liver; inhibited by Ibuprofen; rate law Competitive inhibition; pH 6, 25 °C; Ki(Ibuprofen) 8e-05 M, concentration(NADPH) 0.00018 M, concentration(5alpha-Androstane-3,17-dione) 0 to 2e-05 M
  H+ + NADPH + 5alpha-Androstane-3,17-dione => NADP+ + 5alpha-Androstane-3alpha-ol-17-one; tissue liver; inhibited by Salicylate; rate law Noncompetitive inhibition; pH 6, 25 °C; concentration(5alpha-Androstane-3,17-dione) 0 to 2e-05 M, concentration(NADPH) 0.00018 M, Ki(Salicylate) 0.00075 M